betulinate biosynthesis

Organisms with evidence: Vitis vinifera, Catharanthus roseus, Medicago truncatula
Source: MetaCyc

Reaction steps:
1. lupeol + a reduced [NADPH-hemoprotein reductase] + oxygen => betulin + an oxidized [NADPH-hemoprotein reductase] + H2O (EC 1.14.13; RXN-13497)
   enzyme: beta-amyrin 28-monooxygenase [Vitis vinifera], encoded by CYP716A15 (VIT_11s0065g00130)
   enzyme: beta-amyrin 28-monooxygenase [Catharanthus roseus], encoded by CYP716AL1 (I1TEM3)
   enzyme: beta-amyrin 28-monooxygenase [Medicago truncatula], encoded by CYP716A12 (MTR_8g100135)
2. betulin + a reduced [NADPH-hemoprotein reductase] + oxygen => betulinic aldehyde + an oxidized [NADPH-hemoprotein reductase] + 2 H2O (EC 1.14.19; RXN-13498)
   enzyme: beta-amyrin 28-monooxygenase [Vitis vinifera], encoded by CYP716A15 (VIT_11s0065g00130)
   enzyme: beta-amyrin 28-monooxygenase [Catharanthus roseus], encoded by CYP716AL1 (I1TEM3)
   enzyme: beta-amyrin 28-monooxygenase [Medicago truncatula], encoded by CYP716A12 (MTR_8g100135)
3. betulinic aldehyde + a reduced [NADPH-hemoprotein reductase] + oxygen => betulinate + an oxidized [NADPH-hemoprotein reductase] + H2O + H+ (EC 1.14.13; RXN-13499)
   enzyme: beta-amyrin 28-monooxygenase [Vitis vinifera], encoded by CYP716A15 (VIT_11s0065g00130)
   enzyme: beta-amyrin 28-monooxygenase [Catharanthus roseus], encoded by CYP716AL1 (I1TEM3)
   enzyme: beta-amyrin 28-monooxygenase [Medicago truncatula], encoded by CYP716A12 (MTR_8g100135)

Genes (3): CYP716A15, CYP716AL1, CYP716A12

Identifier: PWY-7067
Pathway class: Triterpenoid Biosynthesis
Linked pathways: lupeol -> lupeol biosynthesis
Expected taxonomic range: Spermatophyta
